Tryptophan metabolism
Mus musculus pathway, WikiPathways WP79
This pathway was inferred from Homo sapiens pathway WP465(r30270)] with a 57% conversion rate.
Classified as: tryptophan metabolic pathway

This pathway describes the metabolism of tryptophan, an essential amino acid. 
Originally converted from rat to human using ortholog information. Edited by Sebastien Burel

Steps of the pathway (the order is not curated; it follows the arrows of the diagram):
1. 3-(2-Aminoethyl) -1H-indol-5-ol is linked to 5-Hydroxyindoleacetaldehyde
2. 3-(2-Aminoethyl) -1H-indol-5-ol -> 5-Methoxytryptamine
3. 3-(2-Aminoethyl) -1H-indol-5-ol -> Formyl-5-hydroxykynurenamine
4. 3-(2-Aminoethyl) -1H-indol-5-ol -> N-Methylserotonin
5. 3-(2-Aminoethyl) -1H-indol-5-ol is linked to N-Acetylserotonin
6. 3-(2-Aminoethyl) -1H-indol-5-ol is linked to 5-Hydroxy- L-tryptophan
7. 5-Hydroxyindoleacetaldehyde -> 5-Hydroxyindoleacetate
8. 5-Hydroxyindoleacetate -> 5-Methoxyindoleacetate
9. 5-Hydroxyindoleacetate -> 5-Hydroxyindoleacetylglycine
10. N-Acetylserotonin is linked to Melatonin
11. Melatonin -> 6-Hydroxymelatonin
12. Melatonin -> Formyl-N-acetyl-5- methoxykynurenamine
13. 5-Hydroxy- L-tryptophan -> 5-Hydroxy-N-formylkynurenine
14. 5-Hydroxy- L-tryptophan -> 5-Hydroxyindolepyruvate
15. 5-Hydroxy-N-formylkynurenine -> 5-Hydroxykynurenine
16. 5-Hydroxykynurenine -> 4-(2-Amino-5-hydroxyphenyl) -2,4-dioxobutanoate
17. 5-Hydroxykynurenine -> 5-Hydroxykynurenamine
18. 4-(2-Amino-5-hydroxyphenyl) -2,4-dioxobutanoate -> 6-Hydroxykynurenate
19. 5-Hydroxykynurenamine -> 4,6-Dihydroxyquinoline
20. Indolelactate is linked to 6-Hydroxyindolelactate
21. Indolelactate is linked to Indolepyruvate
22. Indolepyruvate is linked to 3-Methylindolepyruvate
23. Indolepyruvate is linked to Indole-3-acetaldehyde
24. Indole-3-acetaldehyde -> Indole-3-acetate
25. Indole-3-acetate -> 3-Methyldioxyindole
26. Indole-3-acetate -> 2-Formamino benzoylacetate
27. 2-Formamino benzoylacetate -> Anthranilate
28. Anthranilate -> Benzoate degradation via hydroxylation (dashed line)
29. Anthranilate -> Indole-3-acetaldoxime
30. Indole-3-acetaldoxime -> Glucobrassicin
31. Glucobrassicin is linked to 3-Indoleacetonitrile
32. 3-Indoleacetonitrile is linked to Indole-3-acetate
33. 3-Indoleacetonitrile is linked to Indole-3-acetamide
34. Indole-3-acetamide is linked to L-Tryptophan
35. Indole-3-acetamide is linked to Indole-3-acetate
36. L-Tryptophan -> 5-Hydroxy- L-tryptophan
37. L-Tryptophan is linked to Indole
38. L-Tryptophan is linked to L-Tryptophanyl-tRNA
39. L-Tryptophan is linked to 3-Indoleglycolaldehyde
40. L-Tryptophan -> Indolepyruvate
41. L-Tryptophan is linked to Formylkynurenine
42. Indole -> N-Acetylindoxyl
43. Indole is linked to 2-Formylaminobenzaldehyde
44. N-Acetylindoxyl -> N-Acetylisatin
45. Formylkynurenine -> L-Kynurenine
46. L-Kynurenine is linked to Anthranilate
47. L-Kynurenine is linked to 3-Hydroxy- L-kynurenine
48. L-Kynurenine is linked to 4-(2-Aminophenyl)-2,4-dioxobutanoate
49. 3-Hydroxy- L-kynurenine is linked to 3-Hydroxykynurenamine
50. 3-Hydroxy- L-kynurenine is linked to 3-Hydroxyanthranilate
51. 3-Hydroxy- L-kynurenine is linked to 4-(2-Amino-3-hydroxyphenyl) -2,4-dioxobutanoate
52. 3-Hydroxykynurenamine is linked to 4,8-Dihydroxyquinoline
53. 4,8-Dihydroxyquinoline -> Kynurenate
54. 3-Hydroxyanthranilate is linked to Anthranilate
55. 3-Hydroxyanthranilate -> 2-Aminophenol
56. 3-Hydroxyanthranilate is linked to 2-Amino-3-carboxymuconate
57. 3-Hydroxyanthranilate -> 3-Methoxyanthranilate
58. 2-Aminophenol -> Isophenoxazine
59. 2-Amino-3-carboxymuconate -> Quinolinate
60. 2-Amino-3-carboxymuconate -> 2-Aminomuconate
61. Quinolinate -> Nicotinate and nicotinamide metabolism (dashed line)
62. 4-(2-Amino-3-hydroxyphenyl) -2,4-dioxobutanoate -> Xanthurenic
63. Indole-3-ethanol <-> Indole-3-acetaldehyde
64. 2,3-Dihydroxyindole is linked to Anthranilate
65. Tryptamine is linked to L-Tryptophan
66. Tryptamine -> Indole-3-acetaldehyde
67. Tryptamine is linked to N-Methyltryptamine
68. PhenylAla, Tyr and Trp biosynthesis is linked to L-Tryptophan
69. Formylanthranilate is linked to Anthranilate
70. Formylanthranilate is linked to Formylkynurenine
71. 2-Oxoglutarate is linked to 5-(2'-Carboxyethyl)-4,6-dihydroxypicolinate
72. Cinnavalininate is linked to 3-Hydroxyanthranilate
73. Oxaloacetate is linked to 5-(2'-Carboxyethyl)-4,6-dihydroxypicolinate
74. 7,8-Dihydro-7,8-dihydroxykynurenate is linked to 7,8-Dihydroxykynurenate
75. 7,8-Dihydro-7,8-dihydroxykynurenate is linked to Kynurenate
76. (Z)-5-Oxohex-2-enedioate is linked to 2-Aminomuconate
77. 2-Aminomuconate is linked to 2-Aminomuconate
78. 5-(3'-Carboxy-3'-oxopropenyl)-4,6-dihydroxypicolin is linked to 5-(3'-Carboxy-3'-oxopropyl) -4,6-dihydroxypicolinate
79. 5-(3'-Carboxy-3'-oxopropenyl)-4,6-dihydroxypicolin is linked to 7,8-Dihydroxykynurenate
80. 5-(3'-Carboxy-3'-oxopropyl) -4,6-dihydroxypicolinate -> 5-(2'-Formylethyl)-4,6-dihydroxypicolinate
81. 5-(2'-Formylethyl)-4,6-dihydroxypicolinate is linked to 5-(2'-Carboxyethyl)-4,6-dihydroxypicolinate
82. 8-Methoxykynurenate is linked to Xanthurenic
83. C01144 is linked to C00332
84. C01144 is linked to C00877
85. 2-Oxoadipate is linked to 2-Aminomuconate
86. 2-Oxoadipate is linked to C00527
87. C00527 is linked to C00877
88. Acetyl-CoA -> [Glycolysis / gluconeogenesis] (dashed line)
89. Acetyl-CoA is linked to C00332

Also drawn, without a connecting line: (Aldh9a1, Aldh3a2, Aldh2, Aldh1a2, Aldh1a4, Aldh1a1); ASMT; Aox1; Mdm2; Ube3a; Rnf25; Ubr5; Maob; 2.6.1.27; Prmt1; Afmid; Cyp2c12; Cyp2b15; Cyp19a1; Cyp4f14; Cyp2a2; Cyp2c55; Cyp2e1; Cyp2f2; Ido1; Cyp2a1; CYP3A4; Cyp2d2; Ddc; CYP2A13; Cyp1b1; 2.1.1.49; Cyp1a2; Cyp1a1; Cyp2j6; Aanat; 1.7.3.2; 1.14.16.-; 1.1.1.110; Cyp7b1; Tph1; 1.13.11.17; 2.1.1.47; 4.1.99.1; Wars (Wars1); Aldh2; Aldh1a4; 1.1.1.190; Aldh1a2; Aldh9a1; 1.1.1.191; Aldh3a2; Aldh1a1; 1.4.3.2; 1.13.99.3; 4.1.1.43; 1.2.3.7; Abp1 (Aoc1); 1.13.11.23; Inmt; Tdo2; 1.13.12.3; 3.5.1.4; 4.2.1.84; 3.5.5.1; Kynu; 3.2.1.147; Cat; 3.5.1.9; 3.5.1.49; 1.13.11.-; 1.10.3.4; 1.14.16.3; 1.14.13.9; 4.1.1.-; Haao; 1.2.1.-; Aadat; Acmsd; 1.2.1.32; Dhcr24; 1.13.11.10; 1.3.1.18; 1.14.99.2; 3.5.99.5; 1.5.1.-; Hadh; Gcdh; Acat1; Echs1; Ogdh; Hsd17b10

Gene products (44): Cyp4f14, Ubr5, Ido1, Cyp2e1, Rnf25, Gcdh, Aldh9a1, Prmt1, Aldh2, Aldh1a2, Asmt, Cyp1a1, Mdm2, Ogdh, Maob, Aldh3a2, Ddc, Hsd17b10, Cat, Ube3a, Hadh, Cyp7b1, Aadat, Acat1, Kynu, Afmid, Cyp1b1, Aanat, Aox1, Dhcr24, Acmsd, Cyp1a2, Cyp2c55, Wars1, Inmt, Cyp19a1, Aldh1a1, Cyp2j6, Haao, Aoc1, Echs1, Tdo2, Cyp2f2, Tph1

Small molecules: 4-(2-Aminophenyl)-2,4-dioxobutanoate, Indolelactate, 2-Aminomuconate, 3-Methylindolepyruvate, 7,8-Dihydro-7,8-dihydroxykynurenate, Indole-3-acetate, N-Methylserotonin, C00877, N-Methyltryptamine, 4,8-Dihydroxyquinoline, 4-(2-Amino-5-hydroxyphenyl) -2,4-dioxobutanoate, Oxaloacetate, 3-(2-Aminoethyl) -1H-indol-5-ol, Indolepyruvate, Melatonin, Indole-3-acetaldehyde, Glucobrassicin, Kynurenate, C00527, Formylanthranilate, 3-Hydroxy- L-kynurenine, 5-Methoxyindoleacetate, 3-Methyldioxyindole, C01144, 5-Hydroxyindoleacetaldehyde, 3-Hydroxyanthranilate, Indole-3-acetaldoxime, 5-Hydroxy-N-formylkynurenine, Isophenoxazine, 5-(2'-Carboxyethyl)-4,6-dihydroxypicolinate, Indole-3-ethanol, 6-Hydroxyindolelactate, Anthranilate, 5-Hydroxykynurenamine, 5-(3'-Carboxy-3'-oxopropenyl)-4,6-dihydroxypicolin, 2-Formylaminobenzaldehyde, 2-Formamino benzoylacetate, 4,6-Dihydroxyquinoline, 2,3-Dihydroxyindole, Quinolinate, Cinnavalininate, 5-Hydroxy- L-tryptophan, 3-Hydroxykynurenamine, Formyl-5-hydroxykynurenamine, 5-Hydroxyindolepyruvate, 3-Methoxyanthranilate, 2-Oxoglutarate, N-Acetylindoxyl, 2-Oxoadipate, 7,8-Dihydroxykynurenate, Xanthurenic, 5-Hydroxyindoleacetate, C00332, 5-(3'-Carboxy-3'-oxopropyl) -4,6-dihydroxypicolinate, (Z)-5-Oxohex-2-enedioate, 5-(2'-Formylethyl)-4,6-dihydroxypicolinate, Formyl-N-acetyl-5- methoxykynurenamine, 3-Indoleglycolaldehyde, 8-Methoxykynurenate, 2-Amino-3-carboxymuconate, 6-Hydroxykynurenate, 4-(2-Amino-3-hydroxyphenyl) -2,4-dioxobutanoate, 5-Hydroxyindoleacetylglycine, Formylkynurenine, Acetyl-CoA, Indole, 5-Methoxytryptamine, L-Kynurenine, 5-Hydroxykynurenine, Tryptamine, N-Acetylisatin, L-Tryptophan, Indole-3-acetamide, 3-Indoleacetonitrile, 2-Aminophenol, 6-Hydroxymelatonin, N-Acetylserotonin

Linked pathways: Glycolysis / gluconeogenesis
Notes on components:
- 4-(2-Aminophenyl)-2,4-dioxobutanoate: 4-(2-Aminophenyl)-2,4-dioxobutanoate
- Indolelactate: Indolelactate
- 2-Aminomuconate: 2-Aminomuconate
- 3-Methylindolepyruvate: 3-Methylindolepyruvate
- 7,8-Dihydro-7,8-dihydroxykynurenate: 7,8-Dihydro-7,8-dihydroxykynurenate
- Indole-3-acetate: Indole-3-acetate
- N-Methylserotonin: N-Methylserotonin
- C00877: Crotonoyl-CoA
- N-Methyltryptamine: N-Methyltryptamine
- 4,8-Dihydroxyquinoline: 4,8-Dihydroxyquinoline
- 4-(2-Amino-5-hydroxyphenyl) -2,4-dioxobutanoate: 4-(2-Amino-5-hydroxyphenyl)-2,4-dioxobutanoate
- 3-(2-Aminoethyl) -1H-indol-5-ol: 3-(2-Aminoethyl)-1H-indol-5-ol
- Indolepyruvate: Indolepyruvate
- Indole-3-acetaldehyde: Indole-3-acetaldehyde
- Glucobrassicin: Glucobrassicin
- Kynurenate: 4-Hydroxy-2-quinolinecarboxylic
- Formylanthranilate: Formylanthranilate
- 3-Hydroxy- L-kynurenine: 3-Hydroxy-L-kynurenine
- 5-Methoxyindoleacetate: 5-Methoxyindoleacetate
- C01144: (S)-3-Hydroxybutanoyl-CoA
- 5-Hydroxyindoleacetaldehyde: 5-Hydroxyindoleacetaldehyde
- 3-Hydroxyanthranilate: 3-Hydroxyanthranilate
- Indole-3-acetaldoxime: Indole-3-acetaldoxime
- 5-Hydroxy-N-formylkynurenine: 5-Hydroxy-N-formylkynurenine
- Isophenoxazine: Isophenoxazine
- 5-(2'-Carboxyethyl)-4,6-dihydroxypicolinate: 5-(2'-Carboxyethyl)-4,6-dihydroxypicolinate
- 6-Hydroxyindolelactate: 6-Hydroxyindolelactate
- 5-Hydroxykynurenamine: 5-Hydroxykynurenamine
- 5-(3'-Carboxy-3'-oxopropenyl)-4,6-dihydroxypicolin: 5-(3'-Carboxy-3'-oxopropenyl)-4,6-dihydroxypicolinate
- 2-Formamino benzoylacetate: 2-Formaminobenzoylacetate
- 4,6-Dihydroxyquinoline: 4,6-Dihydroxyquinoline
- Cinnavalininate: Cinnavalininate
- 5-Hydroxy- L-tryptophan: 5-Hydroxy-L-tryptophan
- 3-Hydroxykynurenamine: 3-Hydroxykynurenamine
- 3-Methoxyanthranilate: 3-Methoxyanthranilate
- 2-Oxoglutarate: 2-Oxoglutarate
- N-Acetylindoxyl: N-Acetylindoxyl
- 7,8-Dihydroxykynurenate: 7,8-Dihydroxykynurenate
- 5-Hydroxyindoleacetate: 5-Hydroxyindoleacetate
- C00332: Acetoacetyl-CoA
- 5-(3'-Carboxy-3'-oxopropyl) -4,6-dihydroxypicolinate: 5-(3'-Carboxy-3'-oxopropyl)-4,6-dihydroxypicolinate
- (Z)-5-Oxohex-2-enedioate: (Z)-5-Oxohex-2-enedioate
- 5-(2'-Formylethyl)-4,6-dihydroxypicolinate: 5-(2'-Formylethyl)-4,6-dihydroxypicolinate
- Formyl-N-acetyl-5- methoxykynurenamine: Formyl-N-acetyl-5-methoxykynurenamine
- 8-Methoxykynurenate: 8-Methoxykynurenate
- 2-Amino-3-carboxymuconate: 2-Amino-3-carboxymuconate
- 6-Hydroxykynurenate: 6-Hydroxykynurenate
- 4-(2-Amino-3-hydroxyphenyl) -2,4-dioxobutanoate: 4-(2-Amino-3-hydroxyphenyl)-2,4-dioxobutanoate
- Formylkynurenine: Formylkynurenine
- N-Acetylisatin: N-Acetylisatin
- Indole-3-acetamide: Indole-3-acetamide
- 3-Indoleacetonitrile: 3-Indoleacetonitrile
- 2-Aminophenol: 2-Aminophenol
- N-Acetylserotonin: N-Acetylserotonin